Relations of Homo sapiens MIR4638 in Comparative Toxicogenomics Database, through Pathway Commons

MIR4638 is affected by Lactic Acid [PMID 30851411].